Metabolic pathway of choline
Choline: An Essential Nutrient for Public Health. Steven H. Zeisel, et al. Nutr Rev. ;67(11):615-623. PMC2782876, F1
